Organism: Homo sapiens
Category: Metabolite Pathway / Metabolic

## Proteins
Solute carrier organic anion transporter family member 1B1 (SLCO1B1, Q9Y6L6)

## Compounds and other labels in the diagram
Chlorpheniramine; Liver

## Summary
Chlorpheniramine is a drug that is not metabolized by the human body as determined by current research and biotransformer analysis. Chlorpheniramine passes through the liver and is then excreted from the body mainly through the kidney.

## References
PMID 29126136, PMID 10358072, PMID 10601278, PMID 10644574

Pathway: Chlorpheniramine Drug Metabolism (SMP0130837)